Rps6ka2: innate immunity interactions
Curated in InnateDB. Organism: Mus musculus.

Rps6ka2 physically interacts with Ikbkb (physical interaction). anti tag coimmunoprecipitation, kidney cell line, PMID 14966265